Relations of Homo sapiens OR10A6 in Comparative Toxicogenomics Database, through Pathway Commons
Gene-to-gene relations here were derived automatically, often by joining two papers through a shared chemical. They need not mean that one gene acts on the other.

OR10A6 is affected by CGP 52608 [PMID 28238834]; Lactic Acid [PMID 30851411]; aflatoxin B1 [PMID 27153756]; benzo[a]pyrene [PMID 27901495]; permethrin [PMID 37047231]; valproic acid [PMID 29154799].
OR10A6 is in a complex with RORA.